# IolR regulon

Organism: Streptomyces scabiei 87.22
Source: RegPrecise 3
Regulator type: Transcription factor
Regulation mode: repressor
Size: 2 genes in 2 operons
Method: comparative genomics reconstruction; positions are relative to the first gene's start codon

Regulated operons:
- iolG. Sites: GGCCTGGACCGTTCCACAGC at -111 (score 5.4); CGTTTGGAACGGTCCAAAAG at -29 (score 6.6). Genes: iolG (SCAB_19091): Myo-inositol 2-dehydrogenase (EC 1.1.1.18).
- iolR. Sites: CTTTTGGACCGTTCCAAACG at -102 (score 6.6); GCTGTGGAACGGTCCAGGCC at -20 (score 5.4). Genes: iolR (SCAB_19101): Inositol utilization transcriptional regulator IolR, LacI family.

Biological process: Inositol utilization
Regulator family: LacI
Regulator locus tag: SCAB_19101
Regulog: IolR - Streptomycetaceae
